Caption: Expression and function of K+ channels in sensory neurons. (A) Subcellular localization of K+ channel subunits in unmyelinated (top) and myelinated (bottom) murine dorsal root ganglia (DRG) neurons. The panoply of K+ channels endows sensory neurons with a sophisticated machinery for the regulation of neuronal excitability. The depiction illustrated here is not absolute but rather reflects most prominent expression patterns in pain-relevant subpopulations, as reported in the literature. In addition, it is noted that K+ channel distribution patterns can vary tremendously between species, and validation against human data is currently very limited . In the pain pathway, the TWIK-related (TR) channels TREK1 and TRAAK (and possibly TRESK) located at C-fiber terminals can counteract the activation of inward-conducting ion channels by pressure, heat or cold, whereas steady Kv7 currents also stabilize RMP and regulate action potential (AP) threshold. In myelinated neurons, low-threshold Kv1.1/Kv1.2 heterotetramers appear to modulate acute and neuropathic pain modalities , whereas Kv1.4 and Kv4 members may exert similar roles in small nociceptors . In addition, recent evidence suggest that Kv1.1/Kv1.2 may also function as mechanoreceptors in some C-fibers (not shown) . Transmission of signals generated at the periphery is reliant on numerous axonal K+ channels, which influence the fidelity of AP conduction and therefore the fiber following frequency. Although normal sensory transduction is independent of spiking in the DRG soma, this can become a site of spontaneous firing in neuropathic conditions. In these scenarios, the activity of somal K+ channels may become an important regulator of excitability by influencing somal AP generation as well as propagation past the DRG T-junction. Potential candidates here are channels that preferentially localize at the soma or axon initial segments (in grey), such as Kv4.3 in mechanosensitive C-fibers or Kv2/Kv9.1 in A-fibers . At the central terminals, Ca2+-activated channels BKCA fine-tune activity and regulate neurotransmitter release in the spinal cord in response to calcium influx during AP firing. The high-threshold Kv3.4 limits AP duration and thus may play a key role in synaptic transmission, whereas Kv1.2 may also regulate presynaptic terminal excitability . Finally, pain processing can be influenced by K+ channels expressed by glial satellite cells (GSC) in the dorsal horn. Astrocyte-expressed Kir6.1 (and perhaps Kir3.1 ) buffers the extracellular K+ to maintain equilibrium potential during neuronal firing , and BKCA conduction is involved in microgliosis following injury . In addition, satellite cell-expressed Kir4.1 is involved in facial pain processing in the trigeminal ganglion (not shown). Subunits denoted in italics represent localizations that are indirectly implied by pharmacological profiling in DRG neurons, or by extrapolating on known localization in other neuronal types. For example, the Kv1.1 and Kv1.2 subunits are typically detected in dendrites and terminals of CNS neurons , whereas TREK1 and TRAAK are axonally trafficked in sciatic nerves and are present at synaptic sites in cerebellar cultures . (B) K+ channel composition of a myelinated DRG axon, illustrating nodes, paranodes, juxtaparanodes (JPN), internode segments, and a myelinating Schwann cell. The Kv7.2 and Kv7.3 subunits (together with a splice variant of Kv3.1) are found in the nodes, and may therefore more prominently affect saltatory conduction under physiological conditions. Following axonal injury and demyelination, however, other channels such as the juxtaparanodal Kv1 subunits may become exposed, leading to reduced conduction velocity and negative symptoms including sensory loss. In other cases, reduced axonal K+ channel function due to disrupted node organization (e.g., autoantibodies against Kv complex proteins) may induce peripheral hyperexcitability. Schwann cells also express inward rectifiers that regulate the node microenvironment during neuronal activity.
Paper: Opening paths to novel analgesics: the role of potassium channels in chronic pain. Christoforos Tsantoulas, et al. Trends Neurosci. 2014 Mar;37(3):146-158. PMC3945816, F2
Pathway figure: Expression and function of K+ channels in sensory neurons
